3-hydroxyisobutyryl-CoA hydrolase 1 (CHY1, UniProt Q9LKJ1)

Organism: Arabidopsis thaliana
EC: 3.1.2.-; 3.1.2.4

Reactions catalysed
(S)-3-Hydroxyisobutyryl-CoA + Water => Coenzyme A + (S)-3-Hydroxyisobutyric acid + Hydrogen Ion

Function
Involved in valine catabolism. May be indirectly involved in benzoic acid biosynthesis and in cold signaling and cold tolerance.